gambierol
Homo sapiens, Comparative Toxicogenomics Database, MeSH C435770

Gambierol results in increased expression of protein:
- ATP5F1D, HSPB1, MYH7, SEMG1 (PMID 19397276)

Gambierol results in decreased expression of protein:
- FAHD1, PGAM1 (PMID 19397276)

Gambierol analog results in decreased activity of protein:
- KCNA3 (PMID 25155189)

Interactions in context:
- [Okadaic Acid co-treated with gambierol] results in increased expression of ATP5F1D protein (PMID 19397276)
- [Okadaic Acid co-treated with gambierol] results in decreased expression of COMT protein (PMID 19397276)
- [Okadaic Acid co-treated with gambierol] results in decreased expression of GLO1 protein (PMID 19397276)
- [Okadaic Acid co-treated with gambierol] affects the expression of HSPB1 protein modified form (PMID 19397276)
- [Okadaic Acid co-treated with gambierol] results in increased expression of HSPB1 protein (PMID 19397276)
- [Okadaic Acid co-treated with gambierol] results in increased expression of MYH7 protein modified form (PMID 19397276)
- [Okadaic Acid co-treated with gambierol] results in decreased expression of NME1 protein (PMID 19397276)
- [Okadaic Acid co-treated with gambierol] results in decreased expression of PCBP1 protein (PMID 19397276)
- [Okadaic Acid co-treated with gambierol] results in decreased expression of PGAM1 protein (PMID 19397276)
- [Okadaic Acid co-treated with gambierol] results in decreased expression of PRDX5 protein (PMID 19397276)
- [Okadaic Acid co-treated with gambierol] results in decreased expression of PRDX6 protein (PMID 19397276)
- [Okadaic Acid co-treated with gambierol] results in increased expression of SOD2 protein (PMID 19397276)

Effects on cell and tissue processes:
- [[gambierol analog results in decreased potassium channel activity] which results in decreased T cell activation] which results in decreased interleukin-2 production, in T-Lymphocytes (PMID 25155189)
- gambierol analog results in decreased potassium channel activity, in T-Lymphocytes (PMID 25155189)
- [gambierol analog results in decreased potassium channel activity] which results in decreased T cell activation, in T-Lymphocytes (PMID 25155189)
- gambierol affects voltage-gated sodium channel activity, in HEK293 Cells (PMID 35026329)
